Salutaridinol acetate (cpd03157) in ModelSEED biochemistry

formula C21H26NO5, charge 1, mass 371.0; SMILES COC1=C[C@]23CC[NH+](C)[C@H](Cc4ccc(OC)c(O)c42)C3=C[C@@H]1OC(C)=O; InChIKey DNOMLUPMYHAJIY-RXNCWWASSA-O

Synonyms: (7S)-salutaridinol 7-O-acetate; (7S)-O-acetylsalutaridinol; 4-hydroxy-3,6-dimethoxy-17-methyl-5,6,8,14-tetradehydromorphinan-17-ium-7alpha-yl acetate; 7-O-acetylsalutaridinol; 7-O-Acetylsalutaridinol; 7-O-acetylsalutaridinol cation

KEGG C05322; MetaCyc 7-O-ACETYLSALUTARIDINOL; ChEBI 57672

Formed in:
- Acetyl-CoA + Salutaridinol <=> CoA + Salutaridinol acetate (rxn03231, EC 2.3.1.150)
Consumed in:
- Salutaridinol acetate <=> Thebaine (rxn03262)
- Salutaridinol acetate => Acetate + H+ + Thebaine (rxn11618, EC 4.2.99.d)